An enzyme

Reaction:
(1) an acyl-CoA + 2,6-di-O-alpha-D-mannosyl-1-phosphatidyl-1D-myo-inositol = CoA + 2-O-(6-O-acyl-alpha-D-mannosyl)-6-O-alpha-D-mannosyl-1-phosphatidyl-1D-myo-inositol
(2) an acyl-CoA + 2-O-alpha-D-mannosyl-1-phosphatidyl-1D-myo-inositol = CoA + 2-O-(6-O-acyl-alpha-D-mannosyl)-1-phosphatidyl-1D-myo-inositol

Reactions in KEGG:
Acyl-CoA + 2,6-Di-O-alpha-D-mannosyl-1-phosphatidyl-1D-myo-inositol <=> CoA + 2-O-(6-O-Acyl-alpha-D-mannosyl)-6-O-alpha-D-mannosyl-1-phosphatidyl-1D-myo-inositol (R11781)
Acyl-CoA + Phosphatidyl-myo-inositol dimannoside <=> CoA + Triacylated phosphatidyl-myo-inositol dimannoside (R12042)
Acyl-CoA + 2-O-(alpha-D-Mannosyl)-1-phosphatidyl-1D-myo-inositol <=> CoA + 2-O-(6-O-Acyl-alpha-D-mannosyl)-1-phosphatidyl-1D-myo-inositol (R11782)
Acyl-CoA + Phosphatidyl-myo-inositol monomannoside <=> CoA + Triacylated phosphatidyl-myo-inositol monomannoside (R12039)

Substrates:
acyl-CoA; 2,6-di-O-alpha-D-mannosyl-1-phosphatidyl-1D-myo-inositol; 2-O-alpha-D-mannosyl-1-phosphatidyl-1D-myo-inositol

Products:
CoA; 2-O-(6-O-acyl-alpha-D-mannosyl)-6-O-alpha-D-mannosyl-1-phosphatidyl-1D-myo-inositol; 2-O-(6-O-acyl-alpha-D-mannosyl)-1-phosphatidyl-1D-myo-inositol

Pathways:
Lipoarabinomannan (LAM) biosynthesis (map00571)
Metabolic pathways (map01100)

This enzyme is phosphatidylinositol dimannoside acyltransferase.
EC 2.3.1.265
Class: Transferases > Acyltransferases > Transferring groups other than aminoacyl groups
Systematic name: acyl-CoA:2,6-di-O-alpha-D-mannosyl-1-phosphatidyl-1D-myo-inositol acyltransferase
Also called: PIM2 acyltransferase; ptfP1 (gene name)

Comment:
The enzyme, found in Corynebacteriales, is involved in the biosynthesis of phosphatidyl-myo-inositol mannosides (PIMs).

Orthologs:
phosphatidylinositol dimannoside acyltransferase (ptfP1, K22311)

History:
EC 2.3.1.265 created 2017

References:
Svetlikova Z et al. Purification and characterization of the acyltransferase involved in biosynthesis of the major mycobacterial cell envelope glycolipid--monoacylated phosphatidylinositol dimannoside. Protein Expr Purif 100:33-9 (2014) PMID:24810911
